MNXR174694: monosaccharide-transporting ATPase

Reaction: H(+) (MNXM1) [side 1] + ADP (MNXM40333) [side 1] + beta-D-fructopyranose (MNXM43814) [side 1] + phosphate (MNXM9) [side 1] = ATP (MNXM3) [side 1] + beta-D-fructopyranose (MNXM43814) [side 2] + H2O (WATER) [side 1]
Mass and charge balanced. Transport between compartments.
Compounds:
- H(+) (MNXM1; mnx:PROTON), H, charge 1, SMILES [H+]
- ADP (MNXM40333; chebi:456216), C10H12N5O10P2, charge -3, SMILES NC1=NC=NC2=C1N=CN2[C@@H]1O[C@H](COP(=O)([O-])OP(=O)([O-])[O-])[C@@H](O)[C@H]1O
- beta-D-fructopyranose (MNXM43814; chebi:41005), C6H12O6, charge 0, SMILES OC[C@@]1(O)OC[C@@H](O)[C@@H](O)[C@@H]1O
- phosphate (MNXM9; chebi:43474), HO4P, charge -2, SMILES [H]OP(=O)([O-])[O-]
- ATP (MNXM3; chebi:30616), C10H12N5O13P3, charge -4, SMILES NC1=NC=NC2=C1N=CN2[C@@H]1O[C@H](COP(=O)([O-])OP(=O)([O-])OP(=O)([O-])[O-])[C@@H](O)[C@H]1O
- H2O (WATER; mnx:WATER), H2O, charge 0, SMILES [H]O[H]
EC numbers: 3.6.3.17 (Transferred entry: 7.5.2.8)

The same reaction in each source database:
- ModelSEED rxn18372 (monosaccharide-transporting ATPase; 3.6.3.17-RXN.ce.metaexp.CPD-10726_CPD-10726; ATP phosphohydrolase (monosaccharide-importing)): H2O [inside] + ATP [inside] + beta-D-fructopyranose [outside] = ADP [inside] + Phosphate [inside] + H+ [inside] + beta-D-fructopyranose [inside]
